PCYOX1 (Homo sapiens): relations recorded in Comparative Toxicogenomics Database
Gene-to-gene relations here were derived automatically, often by joining two papers through a shared chemical. They need not mean that one gene acts on the other.

PCYOX1 has its expression controlled by FGF2 [PMID 37664457]; INS [PMID 28628672].
PCYOX1 is affected by 2,2',4,4'-Tetrabromodiphenyl ether [PMID 31675489]; 2,4,6-tribromophenol [PMID 31675489]; 2,4-dibromophenyl 2,4,6-tribromophenyl ether [PMID 31675489]; 3,3',5,5'-tetrabromobisphenol A [PMID 31675489]; 3-isobutyl-1-methyl-7H-xanthine [PMID 28628672]; 4,4'-sulfonyldiphenol [PMID 34186270]; Bisphenol B [PMID 34186270]; N(alpha)-methyl-L-tryptophan [PMID 31054353]; S-(1,2-dichlorovinyl)-L-cysteine [PMID 35811015]; Zinc deficiency [PMID 22171008]; afimoxifene [PMID 16849584]; aflatoxin B1 [PMID 20106945, 27153756]; all-trans-retinoic acid [PMID 33167477]; aristolochic acid A [PMID 33212167]; benzo[a]pyrene [PMID 27901495, 30157460]; benzo[a]pyrene diol epoxide I [PMID 20018196, 20382639, 26238291]; bisphenol A [PMID 21786754, 25181051, 28196854, 28628672, 29097150, 29275510 and 6 more]; bisphenol F [PMID 34186270]; butanal [PMID 26079696]; cannabidiol [PMID 33244087]; cisplatin [PMID 27392435]; copper(II) sulfate [PMID 19549813]; coumarin [PMID 35688186]; crocidolite asbestos [PMID 17331233]; cyclosporin A [PMID 20106945, 21632981, 25562108].
PCYOX1 is affected by decabromodiphenyl ether [PMID 31675489]; dexamethasone [PMID 28628672]; doxorubicin [PMID 29803840]; indometacin [PMID 28628672]; ivermectin [PMID 32959892]; lipopolysaccharide [PMID 35811015]; methotrexate [PMID 17400583]; nickel atom [PMID 23195993]; perfluorononanoic acid [PMID 32588087]; potassium dichromate [PMID 23718831]; temozolomide [PMID 31758290]; tert-butyl hydroperoxide [PMID 15336504]; testosterone enanthate [PMID 17440010]; trichostatin A [PMID 28542535]; valproic acid [PMID 19101580, 25979313]; zoledronic acid [PMID 20977926].